13-hydroxy-alpha-tocopherol (Homo sapiens): relations recorded in Recon X
These relations were computed from reaction records, so a cited paper may support only one of the underlying steps.

13-hydroxy-alpha-tocopherol is produced from (R,R,R)-alpha-tocopherol [PMID 11997390].